Relations of Homo sapiens SNTB2 in Comparative Toxicogenomics Database, through Pathway Commons
Gene-to-gene relations here were derived automatically, often by joining two papers through a shared chemical. They need not mean that one gene acts on the other.

SNTB2 has its expression controlled by NOG [PMID 27188386].
SNTB2 is affected by Bisphenol B [PMID 34186270]; FR900359 [PMID 37730182]; Resveratrol [PMID 23557933]; Vitamin E [PMID 19244175]; aflatoxin B1 [PMID 22100608, 27153756]; benzo[a]pyrene [PMID 20064835]; bisphenol A [PMID 31601247]; bisphenol F [PMID 34186270]; caffeine [PMID 35688186]; carbamazepine [PMID 25979313]; cisplatin [PMID 27392435]; cobalt dichloride [PMID 19320972, 19376846]; copper(II) sulfate [PMID 19549813]; coumarin [PMID 35688186]; dexamethasone [PMID 25047013]; dorsomorphin [PMID 27188386]; doxorubicin [PMID 29803840]; entinostat [PMID 26272509, 27188386]; ethyl methanesulfonate [PMID 23649840]; formaldehyde [PMID 23649840]; ivermectin [PMID 32959892]; methyl methanesulfonate [PMID 23649840]; methylmercury chloride [PMID 28001369]; sodium arsenite [PMID 28595984]; sunitinib [PMID 31533062].
SNTB2 is affected by valproic acid [PMID 25979313, 26272509, 27188386, 28001369].